Reaction: 2 putrescine (MNXM118) = sym-homospermidine (MNXM1778) + NH4(+) (MNXM729302)
Mass and charge balanced.
Compounds:
- putrescine (MNXM118; chebi:326268), C4H14N2, charge 2, SMILES [NH3+]CCCC[NH3+]
- sym-homospermidine (MNXM1778; chebi:57811), C8H24N3, charge 3, SMILES [NH3+]CCCC[NH2+]CCCC[NH3+]
- NH4(+) (MNXM729302; chebi:28938), H4N, charge 1, SMILES [H][N+]([H])([H])[H]

The same reaction in each source database:
- BiGG: Ammonium + Sym-Homospermidine = 2 Putrescine
- KEGG: 2 Putrescine <=> sym-Homospermidine + Ammonia
- MetaCyc: 2 putrescine => sym-homospermidine + ammonium
- Rhea: 2 putrescine = sym-homospermidine + NH4(+)
- ModelSEED: 2 Putrescine = NH3 + Homospermidine

Names: putrescine:putrescine 4-aminobutyltransferase (ammonia-forming); Putrescine:putrescine 4-aminobutyltransferase (ammonia-forming); R00018; homospermidine synthase; HSPMS
EC numbers: 2.5.1.44 (homospermidine synthase)
Source identifiers: BiGG HSPMS, KEGG R00018, MetaCyc 2.5.1.44-RXN, Rhea 18645, ModelSEED rxn00015, ModelSEED rxn30077
MetaNetX MNXR100740
